Perturbed gene network in placenta that may be reflected by the changes of circulating miRNAs in PTL
Extracellular vesicle RNAs reflect placenta dysfunction and are a biomarker source for preterm labour. Shannon Fallen, et al. J Cell Mol Med. 2018 May;22(5):2760-2773. PMC5908130, Figure 5

Schematic diagram of perturbed gene network in placenta that may be reflected by the changes of circulating miRNAs in PTL. The network is built based on the KEGG pathway maps: focal adhesion (hsa04510), PI3K‐Akt signalling pathway (hsa04151), gap junction (hsa04540) and VEGF signalling pathway (hsa04370) which were from results of the enrichment analysis of miRNA targets. The genes are indicated by circles and miRNAs by diamonds. The predicted miRNA‐mRNA interactions are indicated by light grey lines, and the blue lines are validated miRNA‐mRNA interactions. The identity of genes and miRNAs involved in the process are indicated, and the red colour indicates placenta‐enriched mRNAs and miRNAs

Automatic matches of the figure's words to Homo sapiens gene names (unchecked): TNC, TNR, KDR, VCL, TJP1, FYN, VASP, PRKCA, PTEN, KRAS, XIAP, TP53, MYC, SRC, MTOR
